UDP-N-acetyl-α-D-galactosaminuronate biosynthesis

Organisms with evidence: Pseudomonas aeruginosa, Pseudomonas aeruginosa PAO1
Source: MetaCyc
The source copy stores no step order; order and directions below are inferred from shared metabolites.

Identifier: PWY-7336
Synonyms: UDP-N-acetyl-α-D-galactosaminuronate biosynthesis
Pathway class: UDP-sugar Biosynthesis
Part of: superpathway of UDP-N-acetylglucosamine-derived O-antigen building blocks biosynthesis
Expected taxonomic range: Bacteria

Steps:
1. UDP-N-acetyl-α-D-glucosamine + 2 NAD+ + H2O => UDP-N-acetyl-α-D-glucosaminouronate + 2 NADH + 3 H+ (EC 1.1.1.136; 1.1.1.136-RXN)
   enzyme: UDP-N-acetylglucosamine 6-dehydrogenase [Pseudomonas aeruginosa], encoded by wbpO (CAZ10_03215)
   enzyme: UDP-N-acetyl-α-D-glucosamine 6-dehydrogenase [Pseudomonas aeruginosa], encoded by wbpA (PA3159); activated by K+, ammonium
2. UDP-N-acetyl-α-D-glucosaminouronate => UDP-N-acetyl-α-D-galactosaminouronate (EC 5.1.3.-; RXN-16259)
   enzyme: UDP-N-acetyl-α-D-glucosaminouronate C4-epimerase [Pseudomonas aeruginosa], encoded by wbpP (Q9RHD6); cofactors: NAD+

Genes (3): wbpO, wbpA, wbpP
